DACT3
Type: protein
Organism: Homo sapiens
Identifier: Q96B18
Protein name: Dapper homolog 3

Curated causal relations that act on it:
1. EZH2 (Histone-lysine N-methyltransferase EZH2) represses the expression of DACT3 by transcriptional regulation (indirect).
  Evidence (PMID 22144423; Homo sapiens, epithelial ovarian cancer cell): For three selected genes (ALDH1A1, SSTR1, and DACT3), we validated their upregulation upon EZH2 knockdown and confirmed the binding of EZH2/H3K27Me3 to their genomic loci.